RXRA (Homo sapiens): relations recorded in PhosphoSitePlus

RXRA has its phosphorylation controlled by GSK3B [PMID 29137318, 30518934]; MAP2K4 [PMID 10938283, 20432439]; MAPK1 [PMID 10377179, 11826406, 12048211, 16551633, 17900311, 18003614 and 5 more]; MAPK3 [PMID 10377179, 10383391, 11606411, 11826406, 12048211, 12824162 and 9 more]; MAPK8 [PMID 10377179, 10383391, 10938283, 11826406, 12048211, 16038797 and 8 more]; MAPK9 [PMID 10377179, 11826406, 12048211, 16551633, 17900311, 18003614 and 5 more]; PRKACA [PMID 11162439].
RXRA has its state changed by MAPK1 [PMID 7791761, 10377179, 10938135, 11467847, 11826406, 12048211 and 11 more]; MAPK3 [PMID 7791761, 10377179, 10383391, 10938135, 11467847, 11606411 and 15 more].